Enzyme: CDK1
Species: Saccharomyces cerevisiae
Database: iPTMnet
Note: the organism is that of the substrates

Substrates (phosphorylation sites) (2):
- CNN1 (centromere-binding protein CNN1): S115 (UniProt); S177 (UniProt); S17 (UniProt); S192 (UniProt); S268 (UniProt); S2 (UniProt); S50 (UniProt); S52 (UniProt); S55 (UniProt); S74 (UniProt); T129 (UniProt); T139 (UniProt); T14 (UniProt); T191 (UniProt); T21 (UniProt); T42 (UniProt); T91 (UniProt); PMID 23334295
- DNA2 (bifunctional ATP-dependent DNA helicase/ssDNA endodeoxyribonuclease DNA2): S17 (UniProt); S237 (UniProt); PMID 21841787
